Erythrocytes take up carbon dioxide and release oxygen

Organism: Homo sapiens
Source: Reactome R-HSA-1237044; GO: bicarbonate transport (GO:0015701)

Carbon dioxide (CO2) in plasma is hydrated to yield protons (H+) and bicarbonate (HCO3-) by carbonic anhydrase IV (CA4) located on the apical plasma membranes of endothelial cells. Plasma CO2 is also taken up by erythrocytes via AQP1 and RhAG. Within erythrocytes CA1 and, predominantly, CA2 hydrate CO2 to HCO3- and protons (reviewed in Geers & Gros 2000, Jensen 2004, Boron 2010). The HCO3- is transferred out of the erythrocyte by the band 3 anion exchange protein (AE1, SLC4A1) which cotransports a chloride ion (Cl-) into the erythrocyte.
Also within the erythrocyte, CO2 combines with the N-terminal alpha amino groups of HbA to form carbamates while protons bind histidine residues in HbA. The net result is the Bohr effect, a conformational change in HbA that reduces its affinity for O2 and hence assists the delivery of O2 to tissues.
References, PMID: 19879980, 10747205, 15491402

Parent pathway: O2/CO2 exchange in erythrocytes

Steps, following the curated links (steps without a link are placed after those that make their inputs):

1. RHAG transports CO2 from extracellular region to cytosol
Reaction: CO2 [extracellular region] -> CO2 [cytosol]
Catalyst: RHAG [plasma membrane], carbon dioxide transmembrane transporter activity
The Rhesus blood group type A glycoprotein (RhAG) passively transports carbon dioxide (CO2) across the plasma membrane according to the concentration gradient (Endeward et al. 2006, Endeward et al. 2008, Musa-Aziz et al. 2009).
References, PMID: 19273840, 16563834, 17712059
Follows, from another pathway: IDH3 complex decarboxylates isocitrate (in Citric acid cycle (TCA cycle)); IDH2 dimer decarboxylates isocitrate (in Citric acid cycle (TCA cycle)); OGDH dimer decarboxylates 2-OG (in Succinyl-CoA Biosynthesis)
Next: step 5, step 3

2. AQP1 tetramer transports CO2 from extracellular region to cytosol
Reaction: CO2 [extracellular region] -> CO2 [cytosol]
Catalyst: AQP1 tetramer [plasma membrane], carbon dioxide transmembrane transporter activity
Aquaporin-1 (AQP1) passively transports carbon dioxide (CO2) across the plasma membrane according to the concentration gradient (Nakhoul et al. 1998, Blank & Ehmke et al. 2003, Endeward et al. 2006, Musa-Aziz et al. 2009). The pore in AQP1 that conducts CO2 may be distinct from the pore that conducts water.
Where:
  AQP1 tetramer = complex of 4 AQP1
References, PMID: 19273840, 16563834, 9486145, 17012249, 12754312
Follows, from another pathway: IDH3 complex decarboxylates isocitrate (in Citric acid cycle (TCA cycle)); IDH2 dimer decarboxylates isocitrate (in Citric acid cycle (TCA cycle)); OGDH dimer decarboxylates 2-OG (in Succinyl-CoA Biosynthesis)
Next: step 5, step 3

3. CA1:Zn2+,CA2:Zn2+ hydrate CO2 to HCO3-
Reaction: CO2 + H2O -> HCO3- + H+
Takes place in: cytosol
Catalyst: CA1:Zn2+,CA2:Zn2+, carbonate dehydratase activity (EC 4.2.1.1)
Carbonic anhydrase I (CA1, Khalifah 1971, Pesando 1975, Simonsson et al. 1982, Ren & Lindskog 1992) and carbonic anhydrase II (CA2, Tibell et al. 1984, Jones & Shaw 1983, Ghannam et al. 1986) hydrate carbon dioxide (CO2) to yield bicarbonate (HCO3-) and a proton (H+). During the reaction a hydroxyl group bound by the zinc ion (Zn2+) attacks the CO2 molecule in the active site to directly form HCO3- (reviewed in Lindskog 1997). The HCO3- is displaced by water, which is then deprotonated by a histidine residue to recreate the Zn2+:hydroxyl group. Depending on the concentrations of reactants the reaction is reversible.
Where:
  HCO3- = hydrogencarbonate
  CA1:Zn2+,CA2:Zn2+ = any of CA1:Zn2+, CA2:Zn2+
  CA1:Zn2+ = complex of CA1, Zn2+
  CA2:Zn2+ = complex of CA2, Zn2+
References, PMID: 9336012, 6433979, 4994926, 6407977, 1554744, 234739, 3080418, 6819139
Next: step 4

4. SLC4A1 exchanges cytosolic HCO3- for extracellular Cl-
Reaction: HCO3- [cytosol] + Cl- [extracellular region] -> HCO3- [extracellular region] + Cl- [cytosol]
Catalyst: SLC4A1 dimer [plasma membrane], solute:inorganic anion antiporter activity
The band 3 anion exchange protein (AE1, SLC4A1) exchanges chloride (Cl-) for bicarbonate (HCO3-) across the plasma membrane according to the concentration gradients of the anions (Knauf et al. 1996, Dahl et al. 2003). SLC4A1 may be part of a complex ("metabolon") with carbonic anhydrase II (CA2) which would facilitate the transport of HCO3- (Sterling et al. 2001).
Where:
  SLC4A1 dimer = complex of 2 SLC4A1
References, PMID: 12933803, 11606574, 8972395
Leads on, in another pathway, to: H+ + HCO3- -> H2O + CO2 (in Erythrocytes take up oxygen and release carbon dioxide)

5. Bohr Effect
Reaction: OxyHbA + 4 CO2 + 4 H+ -> 4 O2 + Protonated Carbamino DeoxyHbA
Takes place in: cytosol
The Bohr effect refers to the observation that carbon dioxide (CO2) decreases the affinity of hemoglobin (HbA) for oxygen (O2) (Rossi-Bernardi & Roughton 1967, Kwant et al. 1988, Dash & Bassingthwaighte 2010). The Bohr effect has two components: protonation of histidines in HbA (Chatake et al. 2007, Kovalevsky et al. 2010, Fang et al. 1999) and chemical reaction (carbamation) of the N-terminal valines of HbA by CO2 (Ferguson & Roughton 1934, Forster et al. 1968, Bauer & Schroder 1972, Morrow et al. 1973, Morrow et al. 1976, Mathew et al. 1977, Acharya et al. 1994). The protons (H+) for this reaction are produced by carbonic anhydrase acting on water and CO2 to produce bicarbonate (HCO3-) and H+ (Kernohan & Roughton 1968).
Where:
  OxyHbA = complex of 2 Hemoglobin beta:ferroheme b:oxygen, 2 Hemoglobin alpha:ferroheme b:oxygen
  Hemoglobin beta:ferroheme b:oxygen = complex of ferroheme, O2, HBB
  ferroheme = ferroheme b(2-)
  Hemoglobin alpha:ferroheme b:oxygen = complex of ferroheme, O2, HBA1
  Protonated Carbamino DeoxyHbA = complex of 2 Protonated Carbamino Hemoglobin alpha:ferroheme b, 2 Protonated Carbamino Hemoglobin beta: ferroheme b
  Protonated Carbamino Hemoglobin alpha:ferroheme b = complex of ferroheme, CO-H+-HBA1
  CO-H+-HBA1: with carboxylated residue at 2, protonated residue
  Protonated Carbamino Hemoglobin beta: ferroheme b = complex of ferroheme, CO-H+-HBB
  CO-H+-HBB: with carboxylated residue at 2, protonated residue
References, PMID: 3136125, 4975618, 8300612, 14958, 4647257, 17990881, 10529219, 5656372, 1395, 16992238, 20230836, 16994616, 20162361, 4514311, 21041929

6. H2O + CO2 -> H+ + HCO3-
Reaction: CO2 + H2O -> HCO3- + H+
Takes place in: extracellular region
Catalyst: CA4:Zn2+ [plasma membrane], carbonate dehydratase activity (EC 4.2.1.1)
Carbonic anhydrase IV (CA4) anchored to extracellular face of the plasma membrane (Wistrand et al. 1999) hydrates carbon dioxide (CO2) to yield bicarbonate (HCO3-) and a proton (H+) (Zhu & Sly 1990, Okayuma et al. 1992, Baird et al. 1997, Innocenti et al. 2004). During the reaction a hydroxyl group bound by the zinc ion (Zn2+) of CA4 attacks the CO2 molecule to directly form HCO3- (reviewed in Lindskog 1997). The HCO3- is displaced by water, which is then deprotonated by a histidine residue to recreate the Zn2+:hydroxyl group. Depending on the concentrations of reactants the reaction is reversible.
Where:
  CA4:Zn2+ = complex of Zn2+, N-seryl-glycosylphosphatidylinositolethanolamine-CA4
  N-seryl-glycosylphosphatidylinositolethanolamine-CA4: with N-seryl-glycosylphosphatidylinositolethanolamine at 284
References, PMID: 9336012, 15501038, 9054574, 1311094, 2111324, 10090333
Follows, from another pathway: IDH3 complex decarboxylates isocitrate (in Citric acid cycle (TCA cycle)); IDH2 dimer decarboxylates isocitrate (in Citric acid cycle (TCA cycle)); OGDH dimer decarboxylates 2-OG (in Succinyl-CoA Biosynthesis)

7. CA1:Zn2+,CA2:Zn2+ bind CA inhibitors
Reaction: CA inhibitors + CA1:Zn2+,CA2:Zn2+ -> CA1:Zn2+,CA2:Zn2+:CA inhibitors
Takes place in: cytosol
Erythrocytes take up oxygen and release carbon dioxide in the capillaries of the lung. In other tissues of the body the reverse reaction occurs; erythrocytes take up carbon dioxide from and deliver oxygen to cells. Carbonic anhydrases (CAs) are metalloenzymes that catalyze the interconversion between carbon dioxide (CO2) and water (H2O) and the dissociated ions of carbonic acid, i.e. bicarbonate (HCO3-) and protons (H+). The active site of most CAs contains a zinc ion. CAs maintain acid-base balance and help transport carbon dioxide. Depending on the concentrations of reactants, the reaction is reversible.
Carbonic anhydrase inhibitors have been developed to treat glaucoma via their effect on reducing intraocular pressure and decreasing aqueous humor and in managing seizures in various epileptic conditions (Supuran et al. 2003). In the ocular ciliary processes, the local production of bicarbonate by CAs promotes sodium and fluid transport. CA2 is a key isoenzyme found primarily in red blood cells (RBCs) that regulates aqueous humour production (Balfour et al. 1997, Hasegawa et al. 1994). The inhibition of CA2 in the ciliary process disrupts the formation of bicarbonate ions and reduces sodium and fluid transport, which leads to decreased aqueous humour secretion and reduced intraocular pressure (Sugrue 1996, Sugrue 2000, Iester 2008). Brinzolamide, dorzolamide, diclofenamide, ethoxzolamide and methazolamide are topical carbonic anhydrase (CA) inhibitors that treats elevated intraocular pressure (IOP) associated with open-angle glaucoma and ocular hypertension (Mincione et al. 2008).
Acetazolamide, toprimate, sultiame and zonisamide are effective in the treatment of most types of seizures, including generalized tonic-clonic and focal seizures and absence seizures (Hamidi & Avoli 2015, Aggarwal et al. 2013). They are thought to reduce seizures through the inhibition of CA, thereby increasing CO2 levels in the brain.
Where:
  CA inhibitors = any of methocarbamol, methazolamide, zonisamide, acetazolamide, topiramate, diclofenamide, ethoxzolamide, brinzolamide, dorzolamide, sultiame
  methocarbamol = methocarbamol [Guide to Pharmacology:6829]
  methazolamide = methazolamide [Guide to Pharmacology:6828]
  zonisamide = zonisamide [Guide to Pharmacology:7047]
  acetazolamide = acetazolamide [Guide to Pharmacology:6792]
  topiramate = topiramate [Guide to Pharmacology:6849]
  diclofenamide = diclofenamide [Guide to Pharmacology:6807]
  ethoxzolamide = ethoxzolamide [Guide to Pharmacology:6814]
  brinzolamide = brinzolamide [Guide to Pharmacology:6797]
  dorzolamide = dorzolamide [Guide to Pharmacology:6810]
  sultiame = Sultiame [PubChem Compound:5356]
  CA1:Zn2+,CA2:Zn2+:CA inhibitors = complex of CA inhibitors, CA1:Zn2+,CA2:Zn2+
References, PMID: 9143858, 18336310, 25937211, 12500287, 10614682, 23514045, 8875343, 19668749, 8070313

8. CYB5Rs reduce MetHb to HbA
Reaction: NADH + MetHb -> HbA + H+ + NAD
Takes place in: cytosol
Catalyst: CYB5Rs [endoplasmic reticulum membrane], cytochrome-b5 reductase activity, acting on NAD(P)H (EC 1.6.2.2)
NADH-Cytochrome b5 reductases (CYB5Rs), flavoproteins consisting of NADH and flavin adenine dinucleotide (FAD) binding domains, catalyse electron transfer from the two-electron carrier NADH to the one-electron carrier ferricytochrome b5 ((Fe(3+)Cb5), forming ferrocytochrome b5 ((Fe(2+)Cb5) (Zhu et al. 1999, Baker et al. 2005, Zhu et al. 2004). CYB5Rs participate in fatty acid synthesis, cholesterol synthesis and xenobiotic oxidation as members of the electron transport chain on the endoplasmic reticulum membrane. In erythrocytes, CYB5Rs participate in the reduction of methemoglobin (MetHb) to hemoglobin A (HbA).
Where:
  MetHb = complex of 2 Hemoglobin alpha:ferriheme b, 2 Hemoglobin beta:ferriheme b
  Hemoglobin alpha:ferriheme b = complex of FeHM, HBA1
  FeHM = ferriheme b
  Hemoglobin beta:ferriheme b = complex of FeHM, HBB
  HbA = complex of 2 Hemoglobin beta:ferroheme b, 2 Hemoglobin alpha:ferroheme b
  Hemoglobin beta:ferroheme b = complex of ferroheme, HBB
  Hemoglobin alpha:ferroheme b = complex of ferroheme, HBA1
  CYB5Rs = any of CYB5R1, CYB5R2, CYB5R4, CYB5RL (CYB5R5)
References, PMID: 10611283, 15858218, 15131110

Participating genes (12): AQP1, CA1, CA2, CA4, CYB5R1, CYB5R2, CYB5R4, CYB5R5, HBA1, HBB, RHAG, SLC4A1